Kif17 (MGI:MGI:1098229)
Organism: Mus musculus
Type: Gene Ontology causal activity model

Annotated activities:
- Kif17 has microtubule motor activity [PMID 10846156]
- Kif17 acts causally upstream of or within intraciliary transport [PMID 23810713]
- Kif17 acts causally upstream of or within vesicle-mediated transport [PMID 10846156]
- Kif17 acts causally upstream of or within protein-containing complex localization [PMID 17174564]
- Kif17 acts causally upstream of or within microtubule-based process [PMID 10846156]
- Kif17 has protein binding; input Kifap3; occurs in retina [PMID 19384852]
- Kif17 has protein binding; input Kif3b; occurs in retina [PMID 19384852]
- Kif17 has protein binding; input Kif3a; occurs in retina [PMID 19384852]
- Kif17 has protein binding; input Anks1b; occurs in hippocampal neuron [PMID 26085624]
Other statements:
- Kif17 (located in axoneme (part of photoreceptor outer segment)) [PMID 19384852]
- Kif17 (located in ciliary basal body) [PMID 19384852]
- Kif17 (located in microtubule cytoskeleton (part of photoreceptor outer segment)) [PMID 19384852]
- Kif17 (located in periciliary membrane compartment (part of photoreceptor inner segment)) [PMID 19384852]
- Kif17 (located in photoreceptor connecting cilium) [PMID 19384852]
- Kif17 (part of kinesin complex) [PMID 10846156]
- Q3V365 (part of intraciliary transport particle B) [PMID 23810713]